Organism: Ralstonia nicotianae (strain ATCC BAA-1114 / GMI1000) (Ralstonia solanacearum)

Sub-pathway: isopentenyl diphosphate from 1-deoxy-D-xylulose 5-phosphate
Step 1 of 6: 1-deoxy-D-xylulose 5-phosphate reductoisomerase, gene dxr (RSc1410), UniProt Q8XZI5, EC 1.1.1.267
  1-deoxy-D-xylulose 5-phosphate + NADPH + H(+) => 2-C-methyl-D-erythritol 4-phosphate + NADP(+) [RHEA:13717]
  Cofactors: Mg(2+), Mn(2+)
  Evidence for the pathway: by sequence model
Step 2 of 6: 2-C-methyl-D-erythritol 4-phosphate cytidylyltransferase, gene ispD (RSc1643), UniProt Q8XYW3, EC 2.7.7.60
  2-C-methyl-D-erythritol 4-phosphate + CTP + H(+) = 4-CDP-2-C-methyl-D-erythritol + diphosphate [RHEA:13429]
  Evidence for the pathway: by sequence model
Step 3 of 6: 4-diphosphocytidyl-2-C-methyl-D-erythritol kinase, gene ispE (RSc0396), UniProt Q8Y2E0, EC 2.7.1.148
  4-CDP-2-C-methyl-D-erythritol + ATP = 4-CDP-2-C-methyl-D-erythritol 2-phosphate + ADP + H(+) [RHEA:18437]
  Evidence for the pathway: by sequence model
Step 4 of 6: 2-C-methyl-D-erythritol 2,4-cyclodiphosphate synthase, gene ispF (RSc1644), UniProt Q8XYW2, EC 4.6.1.12
  4-CDP-2-C-methyl-D-erythritol 2-phosphate = 2-C-methyl-D-erythritol 2,4-cyclic diphosphate + CMP [RHEA:23864]
  Cofactors: a divalent metal cation
  Evidence for the pathway: by sequence model
Step 5 of 6: 4-hydroxy-3-methylbut-2-en-1-yl diphosphate synthase (flavodoxin), gene ispG (RSc1215), UniProt P58669, EC 1.17.7.3
  (2E)-4-hydroxy-3-methylbut-2-enyl diphosphate + oxidized [flavodoxin] + H2O + 2 H(+) = 2-C-methyl-D-erythritol 2,4-cyclic diphosphate + reduced [flavodoxin] [RHEA:43604]
  Cofactors: [4Fe-4S] cluster
  Evidence for the pathway: by sequence model
Step 6 of 6: 4-hydroxy-3-methylbut-2-enyl diphosphate reductase, gene ispH (RSc2442), UniProt P58677, EC 1.17.7.4
  isopentenyl diphosphate + 2 oxidized [2Fe-2S]-[ferredoxin] + H2O = (2E)-4-hydroxy-3-methylbut-2-enyl diphosphate + 2 reduced [2Fe-2S]-[ferredoxin] + 2 H(+) [RHEA:24488]
  dimethylallyl diphosphate + 2 oxidized [2Fe-2S]-[ferredoxin] + H2O = (2E)-4-hydroxy-3-methylbut-2-enyl diphosphate + 2 reduced [2Fe-2S]-[ferredoxin] + 2 H(+) [RHEA:24825]
  Cofactors: [4Fe-4S] cluster
  Function: Catalyzes the conversion of 1-hydroxy-2-methyl-2-(E)-butenyl 4-diphosphate (HMBPP) into a mixture of isopentenyl diphosphate (IPP) and dimethylallyl diphosphate (DMAPP). Acts in the terminal step of the DOXP/MEP pathway for isoprenoid precursor biosynthesis.
  Evidence for the pathway: by sequence model

Pathway: isopentenyl diphosphate biosynthesis via DXP pathway (isoprenoid biosynthesis) in Ralstonia nicotianae (strain ATCC BAA-1114 / GMI1000) (Ralstonia solanacearum).
